CROCC (ciliary rootlet coiled-coil, rootletin)
Signalling relations curated in SPIKE. Organism: Homo sapiens.

Upstream: ATM regulates (effect not stated) CROCC by phosphorylation [Matsuoka 2007, PMID 17525332]